CellML model, repository Chicken-Bones/qutemu: courtemanche_1998

Publication: PMID 9688927

Changed the name and cmeta:id of the model to reflect the proper spelling of Courtemanche.
This model has been validated by Penny Noble of Oxford University (v02 created from v01,) and is known to run in COR and PCEnv. A PCEnv session is also associated with this file.
This is the CellML description of Courtemanche et al's mathematical model of the ionic mechanisms underlying human atrial action potential properties.
fixed e-notation errors, updated curation status, removed reference link in documentation
Corrected equations: alpha_j_calculation and beta_j_calculation in fast_sodium_current_j_gate, oa_infinity_calculation in transient_outward_K_current_oa_gate, alpha_ui_calculation in ultrarapid_delayed_rectifier_K_current_ui_gate, i_Ca_L_calculation in L_type_Ca_channel, and i_rel_calculation in Ca_release_current_from_JSR.

Component membrane
  values: V = -81.18 millivolt, R = 8.3143 joule per mole kelvin, T = 310 kelvin, F = 96.4867 coulomb per millimole, Cm = 100 picoF, stim_start = 50 millisecond, stim_end = 50000 millisecond, stim_period = 1000 millisecond, stim_duration = 2 millisecond, stim_amplitude = -2000 picoA
  i_st = {stim_amplitude if time >= stim_start and time <= stim_end and time - stim_start - floor((time - stim_start) / stim_period) * stim_period <= stim_duration; otherwise 0}
  d(V)/dtime = (-(i_Na + i_K1 + i_to + i_Kur + i_Kr + i_Ks + i_B_Na + i_B_Ca + i_NaK + i_CaP + i_NaCa + i_Ca_L + i_st)) / Cm
Component fast_sodium_current
  values: g_Na = 7.34724 nanoS per picoF
  i_Na = Cm * g_Na * m^3 * h * j * (V - E_Na)
  E_Na = R * T / F * ln(Na_o / Na_i)
Component fast_sodium_current_m_gate
  values: m = 0.002908
  alpha_m = {3.2 if V = -47.13; otherwise 0.32 * (V + 47.13) / (1 - exp((-0.1) * (V + 47.13)))}
  beta_m = 0.08 * exp((-V) / 11)
  m_inf = alpha_m / (alpha_m + beta_m)
  tau_m = 1 / (alpha_m + beta_m)
  d(m)/dtime = (m_inf - m) / tau_m
Component fast_sodium_current_h_gate
  values: h = 0.9649
  alpha_h = {0.135 * exp((V + 80) / (-6.8)) if V < -40; otherwise 0}
  beta_h = {3.56 * exp(0.079 * V) + 310000 * exp(0.35 * V) if V < -40; otherwise 1 / (0.13 * (1 + exp((V + 10.66) / (-11.1))))}
  h_inf = alpha_h / (alpha_h + beta_h)
  tau_h = 1 / (alpha_h + beta_h)
  d(h)/dtime = (h_inf - h) / tau_h
Component fast_sodium_current_j_gate
  values: j = 0.9775
  alpha_j = {((-127140) * exp(0.2444 * V) - 3.474e-05 * exp((-0.04391) * V)) * (V + 37.78) / (1 + exp(0.311 * (V + 79.23))) if V < -40; otherwise 0}
  beta_j = {0.1212 * exp((-0.01052) * V) / (1 + exp((-0.1378) * (V + 40.14))) if V < -40; otherwise 0.3 * exp((-2.535e-07) * V) / (1 + exp((-0.1) * (V + 32)))}
  j_inf = alpha_j / (alpha_j + beta_j)
  tau_j = 1 / (alpha_j + beta_j)
  d(j)/dtime = (j_inf - j) / tau_j
Component time_independent_potassium_current
  values: g_K1 = 0.0432105 nanoS per picoF
  E_K = R * T / F * ln(K_o / K_i)
  i_K1 = Cm * g_K1 * (V - E_K) / (1 + exp(0.07 * (V + 80)))
Component transient_outward_K_current
  values: K_Q10 = 3, g_to = 0.0219866 nanoS per picoF
  i_to = Cm * g_to * oa^3 * oi * (V - E_K)
Component transient_outward_K_current_oa_gate
  values: oa = 0.03043
  alpha_oa = 0.65 * (exp((V - (-10)) / (-8.5)) + exp((V - (-10) - 40) / (-59)))^(-1)
  beta_oa = 0.65 * (2.5 + exp((V - (-10) + 72) / 17))^(-1)
  tau_oa = (alpha_oa + beta_oa)^(-1) / K_Q10
  oa_infinity = (1 + exp((V - (-10) + 10.47) / (-17.54)))^(-1)
  d(oa)/dtime = (oa_infinity - oa) / tau_oa
Component transient_outward_K_current_oi_gate
  values: oi = 0.9992
  alpha_oi = (18.53 + 1 * exp((V - (-10) + 103.7) / 10.95))^(-1)
  beta_oi = (35.56 + 1 * exp((V - (-10) - 8.74) / (-7.44)))^(-1)
  tau_oi = (alpha_oi + beta_oi)^(-1) / K_Q10
  oi_infinity = (1 + exp((V - (-10) + 33.1) / 5.3))^(-1)
  d(oi)/dtime = (oi_infinity - oi) / tau_oi
Component ultrarapid_delayed_rectifier_K_current
  g_Kur = 0.656894 * 0.005 + 0.05 / (1 + exp((V - 15) / (-13)))
  i_Kur = Cm * g_Kur * ua^3 * ui * (V - E_K)
Component ultrarapid_delayed_rectifier_K_current_ua_gate
  values: ua = 0.004966
  alpha_ua = 0.65 * (exp((V - (-10)) / (-8.5)) + exp((V - (-10) - 40) / (-59)))^(-1)
  beta_ua = 0.65 * (2.5 + exp((V - (-10) + 72) / 17))^(-1)
  tau_ua = (alpha_ua + beta_ua)^(-1) / K_Q10
  ua_infinity = (1 + exp((V - (-10) + 20.3) / (-9.6)))^(-1)
  d(ua)/dtime = (ua_infinity - ua) / tau_ua
Component ultrarapid_delayed_rectifier_K_current_ui_gate
  values: ui = 0.9986
  alpha_ui = (21 + 1 * exp((V - (-10) - 195) / (-28)))^(-1)
  beta_ui = 1 / exp((V - (-10) - 168) / (-16))
  tau_ui = (alpha_ui + beta_ui)^(-1) / K_Q10
  ui_infinity = (1 + exp((V - (-10) - 109.45) / 27.48))^(-1)
  d(ui)/dtime = (ui_infinity - ui) / tau_ui
Component rapid_delayed_rectifier_K_current
  values: g_Kr = 0.0455158 nanoS per picoF
  i_Kr = Cm * g_Kr * xr * (V - E_K) / (1 + exp((V + 15) / 22.4))
Component rapid_delayed_rectifier_K_current_xr_gate
  values: xr = 3.296e-05
  alpha_xr = {0.0015 if abs(V + 14.1) < 1e-10; otherwise 0.0003 * (V + 14.1) / (1 - exp((V + 14.1) / (-5)))}
  beta_xr = {0.000378361 if abs(V - 3.3328) < 1e-10; otherwise 7.3898e-05 * (V - 3.3328) / (exp((V - 3.3328) / 5.1237) - 1)}
  tau_xr = (alpha_xr + beta_xr)^(-1)
  xr_infinity = (1 + exp((V + 14.1) / (-6.5)))^(-1)
  d(xr)/dtime = (xr_infinity - xr) / tau_xr
Component slow_delayed_rectifier_K_current
  values: g_Ks = 0.147253 nanoS per picoF
  i_Ks = Cm * g_Ks * xs^2 * (V - E_K)
Component slow_delayed_rectifier_K_current_xs_gate
  values: xs = 0.01869
  alpha_xs = {0.00068 if abs(V - 19.9) < 1e-10; otherwise 4e-05 * (V - 19.9) / (1 - exp((V - 19.9) / (-17)))}
  beta_xs = {0.000315 if abs(V - 19.9) < 1e-10; otherwise 3.5e-05 * (V - 19.9) / (exp((V - 19.9) / 9) - 1)}
  tau_xs = 0.5 * (alpha_xs + beta_xs)^(-1)
  xs_infinity = (1 + exp((V - 19.9) / (-12.7)))^(-0.5)
  d(xs)/dtime = (xs_infinity - xs) / tau_xs
Component L_type_Ca_channel
  values: g_Ca_L = 0.0892557 nanoS per picoF
  i_Ca_L = Cm * g_Ca_L * d * f * f_Ca * (V - 65)
Component L_type_Ca_channel_d_gate
  values: d = 0.0001367
  d_infinity = (1 + exp((V + 10) / (-8)))^(-1)
  tau_d = {4.579 / (1 + exp((V + 10) / (-6.24))) if abs(V + 10) < 1e-10; otherwise (1 - exp((V + 10) / (-6.24))) / (0.035 * (V + 10) * (1 + exp((V + 10) / (-6.24))))}
  d(d)/dtime = (d_infinity - d) / tau_d
Component L_type_Ca_channel_f_gate
  values: f = 0.9996
  f_infinity = exp((-(V + 28)) / 6.9) / (1 + exp((-(V + 28)) / 6.9))
  tau_f = 9 * (0.0197 * exp((-0.0337^2) * (V + 10)^2) + 0.02)^(-1)
  d(f)/dtime = (f_infinity - f) / tau_f
Component L_type_Ca_channel_f_Ca_gate
  values: f_Ca = 0.7755
  f_Ca_infinity = (1 + Ca_i / 0.00035)^(-1)
  tau_f_Ca = 2
  d(f_Ca)/dtime = (f_Ca_infinity - f_Ca) / tau_f_Ca
Component sodium_potassium_pump
  values: Km_Na_i = 10 millimolar, Km_K_o = 1.5 millimolar, i_NaK_max = 0.511186 picoA per picoF
  sigma = 1 / 7 * (exp(Na_o / 67.3) - 1)
  f_NaK = (1 + 0.1245 * exp((-0.1) * F * V / (R * T)) + 0.0365 * sigma * exp((-F) * V / (R * T)))^(-1)
  i_NaK = Cm * i_NaK_max * f_NaK * 1 / (1 + (Km_Na_i / Na_i)^1.5) * K_o / (K_o + Km_K_o)
Component background_currents
  values: g_B_Na = 0.000674438 nanoS per picoF, g_B_Ca = 0.001131 nanoS per picoF, g_B_K = 0 nanoS per picoF
  E_Ca = R * T / (2 * F) * ln(Ca_o / Ca_i)
  i_B_Na = Cm * g_B_Na * (V - E_Na)
  i_B_Ca = Cm * g_B_Ca * (V - E_Ca)
  i_B_K = Cm * g_B_K * (V - E_K)
Component Na_Ca_exchanger_current
  values: I_NaCa_max = 1583.36 picoA per picoF, K_mNa = 87.5 millimolar, K_mCa = 1.38 millimolar, K_sat = 0.1, gamma = 0.35
  i_NaCa = Cm * I_NaCa_max * (exp(gamma * F * V / (R * T)) * Na_i^3 * Ca_o - exp((gamma - 1) * F * V / (R * T)) * Na_o^3 * Ca_i) / ((K_mNa^3 + Na_o^3) * (K_mCa + Ca_o) * (1 + K_sat * exp((gamma - 1) * V * F / (R * T))))
Component sarcolemmal_calcium_pump_current
  values: i_CaP_max = 0.275 picoA per picoF
  i_CaP = Cm * i_CaP_max * Ca_i / (0.0005 + Ca_i)
Component Ca_release_current_from_JSR
  values: K_rel = 23.5512 per millisecond
  Fn = 1000 * (1e-15 * V_rel * i_rel - 1e-15 / (2 * F) * (0.5 * i_Ca_L - 0.2 * i_NaCa))
  i_rel = K_rel * u^2 * v * w * (Ca_rel - Ca_i)
Component Ca_release_current_from_JSR_u_gate
  values: u = 2.35e-112
  tau_u = 8
  u_infinity = (1 + exp((-(Fn - 3.4175e-13)) / 1.367e-15))^(-1)
  d(u)/dtime = (u_infinity - u) / tau_u
Component Ca_release_current_from_JSR_v_gate
  values: v = 1
  tau_v = 1.91 + 2.09 * (1 + exp((-(Fn - 3.4175e-13)) / 1.367e-15))^(-1)
  v_infinity = 1 - (1 + exp((-(Fn - 6.835e-14)) / 1.367e-15))^(-1)
  d(v)/dtime = (v_infinity - v) / tau_v
Component Ca_release_current_from_JSR_w_gate
  values: w = 0.9992
  tau_w = {6 * 0.2 / 1.3 if abs(V - 7.9) < 1e-10; otherwise 6 * (1 - exp((-(V - 7.9)) / 5)) / ((1 + 0.3 * exp((-(V - 7.9)) / 5)) * 1 * (V - 7.9))}
  w_infinity = 1 - (1 + exp((-(V - 40)) / 17))^(-1)
  d(w)/dtime = (w_infinity - w) / tau_w
Component transfer_current_from_NSR_to_JSR
  values: tau_tr = 180 millisecond
  i_tr = (Ca_up - Ca_rel) / tau_tr
Component Ca_uptake_current_by_the_NSR
  values: I_up_max = 0.005 millimolar per millisecond, K_up = 0.00092 millimolar
  i_up = 0.875214 * I_up_max / (1 + K_up / Ca_i)
Component Ca_leak_current_by_the_NSR
  values: Ca_up_max = 15 millimolar
  i_up_leak = I_up_max * Ca_up / Ca_up_max
Component Ca_buffers
  values: CMDN_max = 0.05 millimolar, TRPN_max = 0.07 millimolar, CSQN_max = 10 millimolar, Km_CMDN = 0.00238 millimolar, Km_TRPN = 0.0005 millimolar, Km_CSQN = 0.8 millimolar
  Ca_CMDN = CMDN_max * Ca_i / (Ca_i + Km_CMDN)
  Ca_TRPN = TRPN_max * Ca_i / (Ca_i + Km_TRPN)
  Ca_CSQN = CSQN_max * Ca_rel / (Ca_rel + Km_CSQN)
Component intracellular_ion_concentrations
  values: Na_i = 11.17 millimolar, Ca_i = 0.0001013 millimolar, K_i = 139 millimolar, Ca_rel = 1.488 millimolar, Ca_up = 1.488 millimolar, V_cell = 20100 micrometre 3
  V_i = V_cell * 0.68
  V_rel = 0.0048 * V_cell
  V_up = 0.0552 * V_cell
  d(Na_i)/dtime = ((-3) * i_NaK - (3 * i_NaCa + i_B_Na + i_Na)) / (V_i * F)
  d(K_i)/dtime = (2 * i_NaK - (i_K1 + i_to + i_Kur + i_Kr + i_Ks + i_B_K)) / (V_i * F)
  d(Ca_i)/dtime = B1 / B2
  B1 = (2 * i_NaCa - (i_CaP + i_Ca_L + i_B_Ca)) / (2 * V_i * F) + (V_up * (i_up_leak - i_up) + i_rel * V_rel) / V_i
  B2 = 1 + TRPN_max * Km_TRPN / (Ca_i + Km_TRPN)^2 + CMDN_max * Km_CMDN / (Ca_i + Km_CMDN)^2
  d(Ca_up)/dtime = i_up - (i_up_leak + i_tr * V_rel / V_up)
  d(Ca_rel)/dtime = (i_tr - i_rel) * (1 + CSQN_max * Km_CSQN / (Ca_rel + Km_CSQN)^2)^(-1)
Component standard_ionic_concentrations
  values: Na_o = 140 millimolar, Ca_o = 1.8 millimolar, K_o = 5.4 millimolar